CaMK2A
Mus musculus, iPTMnet

Note: the organism is that of the substrates

Substrates (phosphorylation sites) (1):
- Foxo3 (forkhead box O3): S298 (UniProt); PMID 23805378
